microRNA: hsa-miR-107
Species: Homo sapiens
Database: DIANA-TarBase

Experimentally supported targets (959):
AARS1, ABCA3, ABCB1, ABCF2, ABHD14A-ACY1, ABHD17B, ABHD6, ABL1, ABL2, ACADVL, ACBD5, ACSL4, ACTB, ACTG1, ADAR, ADCY6, ADD1, ADGRA3, ADI1, ADISSP, ADK, AFDN, AGFG1, AGO2, AGPAT1,
AGPAT3, AGPAT5, AHNAK, AKAP11, AKAP13, AKT2, ALAS1, ALB, ALDH4A1, ALDH6A1, ANKRD17, ANKRD50, ANKRD52, ANKS1A, AP1S1, AP2A2, AP2M1, AP3D1, APBB2, APLN, APLP2, APP, ARAP1, ARAP3, ARCN1,
ARHGAP17, ARHGAP21, ARHGEF1, ARHGEF15, ARHGEF2, ARID1A, ARL1, ARL10, ARL2, ARL5A, ARL8A, ARMC1, ARMC5, ARSB, ARSJ, ASGR1, ASH1L, ASPH, ATF6, ATF7, ATG9B, ATL2, ATP13A2, ATP13A3, ATP1B3,
ATP2B1, ATP5F1EP2, ATP8B2, B3GNT2, B4GAT1, BABAM1, BACC1, BACE2, BAZ2A, BCAM, BCAP29, BCAR1, BCL2L13, BECN1, BIRC6, BMPR2, BOD1L1, BOLA3, BRD2, BTBD1, BTBD2, BTBD3, BTBD7, BTG2, BUB1,
BZW2, C11orf58, C12orf57, C19orf48P, C2CD2, C2CD5, C5orf24, C6orf120, CACNA2D1, CAP1, CAPN1, CAPN15, CAPNS1, CAPRIN1, CARM1, CBX5, CCDC50, CCDC85C, CCN1, CCN2, CCNA2, CCNB1, CCNF, CCNG1, CCNT1,
CCSER1, CCT4, CCT7, CCT8, CD200R1, CD276, CD2AP, CD48, CD59, CD80, CDC37, CDC42EP1, CDC50A, CDCA7L, CDIPT, CDK12, CDK6, CDKN1A, CDR2L, CELF1, CELSR1, CENPO, CEP164, CERS2, CFAP298,
CFL1, CHD2, CHD3, CHD4, CHD8, CHLSN, CHMP1B, CHMP3, CHN1, CHP1, CHPF2, CHRNA10, CHST14, CHSY1, CHUK, CINP, CIZ1, CKAP5, CLASP1, CLCN3, CLOCK, CLSTN1, CMIP, CMPK1, CNDP2,
CNKSR3, CNOT10, CNOT6, COG1, COG8, COL4A1, COLGALT1, COPA, COPB1, COPG2, COPS7A, CPAP, CREBBP, CREBRF, CRIM1, CRLS1, CRTAP, CRYBG1, CSE1L, CSNK1A1, CSNK2A1, CTNNA1, CTNNB1, CTNND1, CTSA,
CUL4B, CYB561A3, CYFIP1, CYRIB, DAG1, DAPK1, DCAF1, DCUN1D1, DDIT4, DDX24, DDX3X, DDX54, DENND4B, DEPP1, DESI1, DHCR24, DHRS7, DHX33, DIAPH1, DICER1, DIPK1B, DLAT, DLD, DNAAF9, DNAJB4,
DNAJC5, DNHD1, DNM2, DOCK6, DPM3, DPYSL2, DRAM2, DSE, DST, DUS1L, DUSP1, DUSP6, DYNC1H1, DYRK2, DYSF, ECSCR, EEF1B2, EFNA1, EGLN2, EIF2AK1, EIF2AK4, EIF2B2, EIF4G1, EIF4G2, EIF5,
ELK3, ELK4, ELP2, EMP1, ENG, ENHO, ENSG00000255103, ENTPD4, EPHA2, EPM2AIP1, ERG28, ESM1, ESYT2, ETS2, ETV1, ETV6, EXOC4, EXTL3, F2R, FADD, FAM219A, FAM43A, FANCA, FARSA, FASN,
FASTKD4, FAT4, FBRS, FBXO10, FBXO46, FBXO5, FBXW7, FDFT1, FEN1, FERMT2, FGD4, FGF2, FGFRL1, FHL1, FLNC, FLOT1, FLOT2, FLT1, FMNL3, FNDC4, FOCAD, FOXK1, FRMD4A, FRMD4B, FRY,
FRYL, FSCN1, FUBP1, FZD6, G3BP1, GADD45A, GADD45GIP1, GAPVD1, GARS1, GAS2L3, GATA2, GATD3, GBF1, GCC2, GDE1, GEMIN8, GFOD2, GGA2, GIGYF1, GIT1, GLCE, GLE1, GLS, GLTP, GLUL,
GNA11, GNL3, GOLT1B, GPC1, GPI, GPSM1, GRAMD2B, GRN, GSK3B, GSN, GTF2H4, GTSE1, GUCD1, H2AZ2, H2BC10, H2BC11, H2BC13, H2BC15, H2BC17, H2BC3, H2BC4, H2BC5, H2BC7, H2BC8, H2BC9,
H3C12, H3C8, H4C6, HADHA, HAPSTR1, HECTD1, HERC1, HERC3, HHIP, HIKESHI, HIPK1, HJURP, HK1, HMGA1, HNRNPA0, HNRNPUL2, HPS3, HSD17B12, HSPA5, HSPH1, HTRA1, HUWE1, HYAL2, ICMT, IDH1,
IER3, IER5L, IFNGR2, IGF1R, IGFBP2, IGFBP4, IL24, IL6ST, ILF3, IMMT, IMP3, INF2, INPP4A, INPPL1, INSIG1, INTS15, IP6K1, IPO5, IQGAP1, IRF2BP2, IRF4, IST1, ITGA6, ITPR3, JADE1,
JOSD1, JOSD2, JUN, KAT6A, KCNN4, KCTD10, KCTD12, KDM2A, KDM6A, KHSRP, KIF21A, KIF5B, KIFC3, KLF5, KLF6, KLF7, KLHL1, KLHL18, KLHL36, KLHL9, KMT2A, KMT2D, KPNA1, KPNA6, KRT18,
KTN1, LAMC1, LAPTM4A, LATS1, LATS2, LDOC1, LETM1, LIMD2, LOXL2, LRP10, LRP5, LRPPRC, LRRC41, LRRC59, LRRC61, LRRC8A, LRSAM1, LTBR, MAGED1, MAP1B, MAP1S, MAP3K11, MAP3K12, MAP3K21, MAP3K3,
MAP4, MAPK14, MAPK3, MAPK9, MAPKAPK3, MAPKBP1, MAPRE1, MARCHF4, MARCKS, MARCKSL1, MAT2A, MAT2B, MBNL1, MBOAT2, MCM7, MCRS1, MDFI, MDH2, MED11, MED12, MED24, MEPCE, METAP2, MFNG, MGAT1,
MGAT2, MGP, MGST1, MIB1, MIDN, MIGA2, MKKS, MMD, MMP14, MMRN1, MOGS, MORF4L2, MOV10, MPRIP, MPST, MPZL3, MRPL12, MRPL4, MRPS23, MRTFB, MT1E, MTCL2, MTDH, MTHFD2, MTMR4,
MYADM, MYC, MYCBP2, MYH9, MYO10, MYO1C, MYO1D, MYOF, N4BP1, NAA38, NAB1, NACA, NACC1, NAPA, NBR1, NCOA6, NDEL1, NDST1, NDUFS2, NDUFS8, NDUFV1, NECTIN1, NECTIN3, NELFA, NFE2L3,
NFIA, NFIX, NFKB1, NICOL1, NID1, NIN, NISCH, NLN, NLRP1, NOL4L, NOP9, NOS3, NOTCH2, NPLOC4, NPTX2, NQO1, NR2F6, NRBP1, NRIP1, NSMAF, NSUN4, NTN4, NUAK1, NUCLEOLIN, NUDCD1,
NUP188, NUP210, NUP214, OAS3, OGFOD1, OGT, ORAI1, ORAI2, OS9, OTUD4, PABPN1, PACS1, PAG1, PALM, PALM2AKAP2, PAM, PAWR, PBDC1, PCBD1, PCBP1, PCNX3, PCSK7, PDE4DIP, PDGFA, PDIA6,
PEA15, PER1, PERP, PGAM5, PGAP6, PGD, PGRMC1, PHACTR4, PHF19, PHF3, PHIP, PHLDA3, PI4KB, PICALM, PIGS, PIK3CG, PIKFYVE, PINK1, PIP4K2B, PKN1, PLA2G15, PLAGL1, PLAGL2, PLAUR, PLEC,
PLEKHA1, PLEKHF2, PLEKHM2, PLK1, PLOD1, PLOD3, PLS3, PLXNA4, PLXNB2, PM20D2, PML, PNPLA2, POLD1, POLG, POLR1B, POM121C, POMT2, PPFIBP1, PPM1F, PPP1CB, PPP1R12A, PPP1R12C, PPP1R18, PPP2R5D, PPP4C,
PPP6R1, PRDX4, PRKAA1, PRKACA, PRKAR2A, PRKAR2B, PRKCA, PRKCSH, PRPF31, PRPF40A, PRPF8, PRR3, PRRC1, PRRC2B, PRXL2A, PSMC4, PSMD2, PSMD3, PTAR1, PTBP3, PTGFRN, PTGR3, PTP4A2, PTPN18, PTPRB,
PTPRF, PTPRK, PUF60, PURA, PURB, PVR, QKI, QPCT, RAB11B, RAB11FIP3, RAB1A, RAB1B, RAB3B, RAB3GAP2, RAB4A, RAB7A, RACGAP1, RAI1, RAI14, RAMAC, RAPGEF3, RASIP1, RASSF8, RAVER1, RAVER2,
RB1CC1, RBFOX2, RBL1, RBM12, RBM14, RBM15B, RBM23, RBM4, RBPMS2, RBSN, RC3H1, RCAN1, RECK, REG3G, REV3L, REXO2, RGS4, RGS5, RHBDD3, RHOBTB1, RIN2, RIOK3, RNF123, RNF19A, RNF19B,
RNF20, RNF217, RNF24, RNF31, RNF38, RNPEP, RNPEPL1, ROBO1, RORA, RPA1, RPAP1, RPL35, RPL4, RPL5, RPS3, RPS6KA3, RRP12, RSBN1, RSU1, RTCB, RTL8B, RTL8C, RTN3, RUSF1, RWDD1,
S1PR1, SAE1, SAMD4A, SCAF4, SCAMP2, SCAP, SCARB1, SCG2, SCRIB, SDCBP, SEC13, SEC14L1, SEC22C, SEC24B, SEC24C, SEC24D, SEC31A, SEC61A1, SEMA6B, SEPHS2, SEPTIN9, SERPINE1, SETD1A, SF1, SF3A2,
SF3B3, SFPQ, SFT2D3, SGMS2, SGPP2, SGSM3, SH2B3, SH2D3C, SH3GLB1, SH3PXD2A, SHISA4, SHISA5, SIGMAR1, SIK3, SIL1, SIPA1L1, SKI, SLC16A3, SLC18A2, SLC19A1, SLC25A10, SLC25A24, SLC35A4, SLC35B2, SLC38A1,
SLC39A6, SLC52A2, SLC5A3, SLC61A1, SLC9A1, SMARCC2, SMG1, SMPD1, SNAPC5, SNCG, SNRK, SNRNP200, SNX5, SNX6, SNX8, SON, SORL1, SPAG9, SPATA13, SPATS2, SPCS3, SPRY4, SPTAN1, SRM, SRPX,
SRRM2, SRSF2, SRSF3, SSRP1, ST6GAL1, ST6GALNAC4, STAM, STARD8, STAT2, STOM, STT3A, SUFU, SULF2, SUN2, SYVN1, TAB2, TACC1, TAF6, TAGLN2, TAOK2, TBC1D8, TBCC, TBL1XR1, TCIRG1, TCP1,
TEPSIN, TGFB1, TGFB1I1, TGFBR2, TGIF2, THEM6, THRA, TIE1, TIMP2, TINAGL1, TLE2, TLE3, TLN1, TLNRD1, TM4SF1, TM9SF1, TM9SF2, TMBIM1, TMEM101, TMEM109, TMEM11, TMEM115, TMEM123, TMEM126A, TMEM134,
TMEM167B, TMEM184B, TMEM250, TMEM256-PLSCR3, TMEM39B, TMEM43, TMEM44, TMEM9B, TNFRSF10D, TNFRSF11A, TNFRSF14, TNFRSF1B, TNFRSF21, TNIP2, TNPO3, TNRC18, TNS3, TOB2, TOGARAM2, TOMM34, TOP2B, TOP3A, TOR4A, TP53, TP53I11,
TRABD, TRAF3, TRAK1, TRAPPC1, TRIM35, TRIM44, TRIM8, TRIP12, TRRAP, TSHZ1, TSPAN14, TSPAN3, TTC19, TTC31, TTLL12, TTYH3, TUBA1A, TUBA1B, TUBA1C, TUBGCP4, TXLNA, TXNRD3, UBE2J1, UBE2T, UBN1,
UBOX5, UBQLN2, UBR3, UBR4, UBTD1, UPF2, UROD, USP14, USP25, USP34, USP42, UTP18, VCP, VMP1, VPS13D, VPS33B, VPS51, VPS53, VRK3, WASF2, WASHC5, WDHD1, WDR6, WEE1, WLS,
XPO1, XPO7, XRN1, XRN2, XXbac-BPG32J3.20, YEATS2, YTHDF2, YWHAB, ZBED1, ZBED4, ZBTB20, ZBTB22, ZC3H7B, ZC3HAV1L, ZCCHC2, ZCCHC3, ZDHHC16, ZDHHC24, ZDHHC4, ZDHHC8, ZFP36L1, ZHX1, ZNF362, ZNF521, ZNF592,
ZNF618, ZNF687, ZNF710, ZNF780B, ZNRF2, ZSWIM8, ZSWIM9, ZYG11B, ZYX
